MNXR177919: Sterol 14Alpha-Demethylase

Reaction: H(+) (MNXM1) + 32-hydroxylanosterol (MNXM6860) + O2 (MNXM735438) + NADPH (MNXM738702) = NADP(+) (MNXM5) + 32-oxolanosterol (MNXM6859) + 2 H2O (WATER)
Mass and charge balanced.
EC numbers: 1.14.13.70 (Transferred entry: 1.14.14.154)

The same reaction in each source database:
- BiGG HMR_1478 (Sterol 14Alpha-Demethylase): 2 H2O H2O + Nicotinamide adenine dinucleotide phosphate + 4,4-Dimethyl-14Alpha-Formyl-5Alpha-Cholesta-8,24-Dien-3Beta-Ol = H+ + Nicotinamide adenine dinucleotide phosphate - reduced + O2 O2 + 4,4-Dimethyl-14Alpha-Hydroxymethyl-5Alpha-Cholesta-8,24-Dien-3Beta-Ol
- ModelSEED rxn26894 (RXN66-304.c): NADPH + O2 + H+ + 4,4-dimethyl-14alpha-hydroxymethyl-5alpha-cholesta-8,24-dien-3beta-ol = 2 H2O + NADP + 4,4-dimethyl-14alpha-formyl-5alpha-cholesta-8,24-dien-3beta-ol
- ModelSEED rxn26895 (RXN66-304.r): NADPH + O2 + H+ + 4,4-dimethyl-14alpha-hydroxymethyl-5alpha-cholesta-8,24-dien-3beta-ol = 2 H2O + NADP + 4,4-dimethyl-14alpha-formyl-5alpha-cholesta-8,24-dien-3beta-ol
- VMH HMR_1478: O2 + h + Nicotinamide adenine dinucleotide phosphate - reduced + 4,4-Dimethyl-14Alpha-Hydroxymethyl-5Alpha-Cholesta-8,24-Dien-3Beta-Ol => 2 Water + Nicotinamide adenine dinucleotide phosphate + 4,4-Dimethyl-14Alpha-Formyl-5Alpha-Cholesta-8,24-Dien-3Beta-Ol
